PSMG3-AS1 (Homo sapiens): relations recorded in Comparative Toxicogenomics Database
Gene-to-gene relations here were derived automatically, often by joining two papers through a shared chemical. They need not mean that one gene acts on the other.

PSMG3-AS1 has its expression controlled by INS [PMID 28628672].
PSMG3-AS1 is affected by 3-isobutyl-1-methyl-7H-xanthine [PMID 28628672]; N,N-diethyl-m-toluamide [PMID 28991164]; aristolochic acid A [PMID 33212167]; bisphenol A [PMID 28628672, 31715268]; butanal [PMID 26079696]; cisplatin [PMID 27392435]; dexamethasone [PMID 28628672]; doxorubicin [PMID 29803840]; fipronil [PMID 28991164]; indometacin [PMID 28628672]; nickel atom [PMID 25583101]; quercetin [PMID 21632981]; rotenone [PMID 29955902]; silicon dioxide [PMID 25895662]; valproic acid [PMID 29154799].